diadinoxanthin and fucoxanthin biosynthesis

Organisms with evidence: not recorded in this copy
Source: MetaCyc
The source copy stores no step order; order and directions below are inferred from shared metabolites.

Identifier: PWY-7950
Pathway class: C40 Carotenoid Biosynthesis
Expected taxonomic range: Bacillariophyta; Dinophyceae; Xanthophyceae; Chrysophyceae

Steps:
1. trans-neoxanthin + a reduced unknown electron carrier => 7,8-dihydro-neoxanthin + an oxidized unknown electron carrier (EC 1.3.99.-; RXN-19203)
   no enzyme is linked to this step in the database
2. 7,8-dihydro-neoxanthin + 2 oxygen + 2 reduced unknown electron carrier => fucoxanthinol + 3 H2O + 2 oxidized unknown electron carrier (EC 1.14.99.M8; RXN-19197)
   no enzyme is linked to this step in the database
3. fucoxanthinol + acetyl-CoA => fucoxanthin + coenzyme A (EC 2.3.1.-; RXN-19196)
   no enzyme is linked to this step in the database
4. fucoxanthinol + NAD+ => amarouciaxanthin A + NADH + H+ (RXN-19198)
   no enzyme is linked to this step in the database
   follows step 2
5. trans-neoxanthin => diadinoxanthin + H2O (RXN-19184)
   no enzyme is linked to this step in the database
